Pathway: fatty acid biosynthesis
Organism: Buchnera aphidicola subsp. Acyrthosiphon pisum (strain 5A)

Class: Lipid metabolism

Member: Acyl carrier protein, gene acpP (BUAP5A_345), UniProt B8D9D7
  Location: Cytoplasm
  Function: Carrier of the growing fatty acid chain in fatty acid biosynthesis.
  Evidence for the pathway: by sequence model
